Pathway figure: Modification of phosphoinositides by the Shigella effector IpgD during host cell infection
Paper: Modification of phosphoinositides by the Shigella effector IpgD during host cell infection. Guy Tran Van Nhieu, et al. Front Cell Infect Microbiol. 2022;12:1012533. PMC9647168, F1
Possible Homo sapiens genes, matched automatically to the figure's text: TIAM1, ICAM1, EGFR, TOM1

Caption: Versatile roles of IpgD during epithelial cell infection. Through PI4,5P2 (PIP2) hydrolysis, IpgD disconnect cortical actin from plasma membranes, favoring bacterial invasion and cell to cell spread. IpgD-mediated production of PI5P stimulates actin polymerization via Tiam-Rac activation, down-regulates the recruitment of immune cells by inducing ICAM-1 degradation, prevents the opening of connexin hemichannels, promotes persistent EGFR signaling by recruiting the TOM1 adaptor to endosome and preventing their maturation, and activates cell survival through the PI3K/Akt pathway. Possibly, these effects could also be linked to increased PI3,4P2 levels associated with the IpgD phosphotransferase activity. By decreasing InsP3 levels, IpgD allows long lasting local Ca2+ responses during invasion and prevents InsP3-dependent global Ca2+ responses at later infection stages. Inhibition of Ca2+ signaling and calpain activity favors adhesion of infected cells. Through mechanisms the remain to be characterized, IpgD stimulates the formation of macropinosomes during bacterial invasion. IpgD also allows the recruitment of Rab11-positive endosomes and the exocyst, triggering bacterial unsheathing from the actin cocoon surrounding the BCV and vacuolar escape.
